4-methylpent-2-enoyl-CoA (cpd32069) in ModelSEED biochemistry

formula C27H40N7O17P3S, charge -4, mass 859.631; SMILES CC(C)/C=C/C(=O)SCCNC(=O)CCNC(=O)[C@H](O)C(C)(C)COP(=O)([O-])OP(=O)([O-])OC[C@H]1O[C@@H](n2cnc3c(N)ncnc32)[C@H](O)[C@@H]1OP(=O)([O-])[O-]; InChIKey GJLUGLKKLPHWPU-SYLRIUJSSA-J

Synonyms: isocaprenoyl-CoA

MetaCyc CPD-18023

Formed in:
- (R)-2-hydroxyisocaproyl-CoA <=> H2O + 4-methylpent-2-enoyl-CoA (rxn43902, EC 4.2.1.157)
Consumed in:
- NADH + H+ + 4-methylpent-2-enoyl-CoA => NAD + 4-methylpentanoyl-CoA (rxn40585, EC 1.3.1.44)